iCN900: Glycine, serine and threonine metabolism
Organism: Clostridioides difficile 630
27 reactions and 30 genes.

- L-Aspartate + ATP -> 4-Phospho-L-aspartate + ADP in the cytosol. Aspartate kinase (EC 2.7.2.4), encoded by dapG [CD630_13220] or lysC [CD630_20540] or CD630_26270. Rhea 23779, 23777; KEGG R00480; MetaNetX MNXR96085.
- 4-Phospho-L-aspartate + H+ + NADPH -> L-Aspartate 4-semialdehyde + NADP+ + Phosphate in the cytosol. Aspartate-semialdehyde dehydrogenase (EC 1.2.1.11), encoded by asd [CD630_32240]. Rhea 24285, 24284; KEGG R02291; MetaNetX MNXR96039.
- L-Aspartate 4-semialdehyde + H+ + NADPH -> L-Homoserine + NADP+ in the cytosol. Homoserine dehydrogenase (NADPH) (EC 1.1.1.3), encoded by hom1 [CD630_11660] or hom2 [CD630_15800]. Rhea 15761, 15764; KEGG R01775; MetaNetX MNXR100734.
- ATP + L-Homoserine -> ADP + H+ + O-Phospho-L-homoserine in the cytosol. Homoserine kinase (EC 2.7.1.39), encoded by thrB [CD630_21190]. Rhea 13985, 13987; KEGG R01771; MetaNetX MNXR100737.
- H2O + O-Phospho-L-homoserine -> Phosphate + L-Threonine in the cytosol. Threonine synthase (EC 4.2.3.1), encoded by thrC [CD630_21180]. Rhea 10842, 10841; KEGG R01466; MetaNetX MNXR104846.
- L-Threonine -> Acetaldehyde + Glycine in the cytosol. Threonine aldolase (EC 4.1.2.5, 4.1.2.48), encoded by ltaE [CD630_25910]. Rhea 19625, 19626; KEGG R00751; MetaNetX MNXR104833.
- Glycine + H+ + Lipoylprotein -> S Aminomethyldihydrolipoylprotein + CO2 in the cytosol. Glycine-cleavage complex (EC 1.4.4.2), encoded by gcvTPA [CD630_16570] and gcvPB [CD630_16580]. KEGG R03425; MetaNetX MNXR100067.
- L-Serine + 5,6,7,8-Tetrahydrofolate <-> Glycine + H2O + 5,10-Methylenetetrahydrofolate in the cytosol. Glycine hydroxymethyltransferase, reversible (EC 2.1.2.1), encoded by glyA [CD630_27260] or glyA1 [CD630_28340]. Rhea 15481, 15483; KEGG R00945; MetaNetX MNXR100142.
- Glycine + H+ + Succinyl-CoA <-> 5-Amino-4-oxopentanoate + CO2 + CoA in the cytosol. ALAS, no gene assigned.
- NAD+ + L-Threonine -> L-2-Amino-3-oxobutanoate + H+ + NADH in the cytosol. L-threonine dehydrogenase (EC 1.1.1.103), encoded by CD630_17920. Rhea 13161, 13164; KEGG R01465; MetaNetX MNXR103402.
- L-2-Amino-3-oxobutanoate + CoA -> Acetyl-CoA + Glycine in the cytosol. Glycine C-acetyltransferase (EC 2.3.1.29, 2.3.1.37), no gene assigned. Rhea 20736, 20737; KEGG R00371; MetaNetX MNXR100313.
- L-Threonine -> 2-Oxobutanoate + Ammonium in the cytosol. L-threonine deaminase (EC 4.3.1.19), encoded by tdcB [CD630_25140]. Rhea 22108, 22111; KEGG R00996; MetaNetX MNXR104714.
- L-Aspartate 4-semialdehyde + H+ + NADH -> L-Homoserine + NAD+ in the cytosol. Homoserine dehydrogenase  NADH   irreversible (EC 1.1.1.3), encoded by hom1 [CD630_11660] or hom2 [CD630_15800]. Rhea 15759, 15758; KEGG R01773; MetaNetX MNXR100735.
- Cys Gly + H2O -> L-Cysteine + Glycine in the cytosol. Alanyl aminopeptidase (cys-gly) (EC 3.4.11.2, 3.4.13.18, 3.4.11.23, 3.4.11.1, 3.4.13.-), encoded by pepD [CD630_07080] or pepA [CD630_13000]. Rhea 28786, 28785; KEGG R00899; MetaNetX MNXR95828.
- Choline + NADP+ -> Betaine aldehyde + H+ + NADPH in the cytosol. CHOLD3, encoded by adhE [CD630_03340] or CD630_30060.
- Betaine aldehyde + H2O + NAD+ -> Glycine betaine + 2 H+ + NADH in the cytosol. Betaine-aldehyde dehydrogenase (EC 1.2.1.8), no gene assigned. Rhea 15305, 15306; KEGG R02565; MetaNetX MNXR96237.
- H2O + 2(alpha-D-Mannosyl-6-phosphate)-D-glycerate <-> (R)-Glycerate + D-Mannose 6-phosphate in the cytosol. 2-O-alpha-mannosyl-6-phosphate-D-glycerate hydrolase (EC 3.2.1.170), encoded by mngB [CD630_30850]. KEGG R09645; MetaNetX MNXR101397.
- ATP + (R)-Glycerate -> 3-Phospho-D-glycerate + ADP + H+ in the cytosol. Glycerate kinase (EC 2.7.1.31), encoded by garK [CD630_30840]. Rhea 23518, 23519; KEGG R01514; MetaNetX MNXR100328.
- 3-Phospho-D-glycerate + NAD+ -> 3-Phosphohydroxypyruvate + H+ + NADH in the cytosol. Phosphoglycerate dehydrogenase (EC 1.1.1.95), encoded by serA [CD630_09950]. Rhea 12644, 12643; KEGG R01513; MetaNetX MNXR102527.
- 3-Phosphohydroxypyruvate + L-Glutamate -> 2-Oxoglutarate + O-Phospho-L-serine in the cytosol. Phosphoserine transaminase (EC 2.6.1.52), encoded by CD630_09940. Rhea 14331, 14329; KEGG R04173; MetaNetX MNXR103225.
- H2O + O-Phospho-L-serine -> Phosphate + L-Serine in the cytosol. Phosphoserine phosphatase (L-serine) (EC 3.1.3.3), encoded by CD630_02410 or CD630_03090. Rhea 21208, 21211; KEGG R00582; MetaNetX MNXR103260.
- L-Serine -> 2-aminoprop-2-enoate + H2O + H+ in the cytosol. SERDA, encoded by sdaB [CD630_32220].
- 2-aminoprop-2-enoate + H2O + H+ -> Ammonium + Pyruvate in the cytosol. APDH, no gene assigned.
- L-Serine <-> D-Serine in the cytosol. Serine racemase (EC 5.1.1.18, 5.1.1.10), encoded by vanTG [CD630_16280] or CD630_28190 or racX [CD630_20280] or orr [CD630_04480]. Rhea 10980, 10981; KEGG R00589; MetaNetX MNXR104348.
- D-Serine -> Ammonium + Pyruvate in the cytosol. D-serine deaminase (EC 4.3.1.18), encoded by CD630_28190. Rhea 13980, 13979; KEGG R00221; MetaNetX MNXR104338.
- L-Serine -> Ammonium + Pyruvate in the cytosol. L-serine deaminase (EC 4.3.1.15, 4.3.1.19, 4.3.1.17), encoded by sdaB [CD630_32220]. Rhea 19170, 19169; KEGG R00220, R00223; MetaNetX MNXR104339.
- Choline + NAD+ -> Betaine aldehyde + H+ + NADH in the cytosol. Choline dehydrogenase (EC 1.1.1.1), encoded by CD630_30060. Rhea 33054, 33052; KEGG R08557; MetaNetX MNXR96697.